MIR4281 (Homo sapiens): relations recorded in Comparative Toxicogenomics Database

MIR4281 is affected by butanal [PMID 26079696]; decabromodiphenyl ether [PMID 34166751]; potassium bromate [PMID 30559759]; propanal [PMID 26079696].